perfluorooctane sulfonic acid (part 2 of 2)
Rattus norvegicus, Comparative Toxicogenomics Database, MeSH C076994

- Thapsigargin promotes the reaction [perfluorooctane sulfonic acid affects calcium ion homeostasis], in Cerebral Cortex, Microsomes (PMID 30056177)
- Dizocilpine Maleate inhibits the reaction [perfluorooctane sulfonic acid results in increased calcium ion import into cytosol], in Cerebellum, Neurons, Cells, Cultured (PMID 30144469)
- perfluorooctane sulfonic acid results in increased calcium ion import into cytosol, in Cerebellum, Neurons, Cells, Cultured (PMID 30144469)
- [1,2-bis(2-aminophenoxy)ethane N,N,N',N'-tetraacetic acid acetoxymethyl ester co-treated with perfluorooctane sulfonic acid] results in decreased cell growth, in Cerebellum, Neurons, Cells, Cultured (PMID 30144469)
- 3-(2-carboxypiperazin-4-yl)propyl-1-phosphonic acid analog inhibits the reaction [perfluorooctane sulfonic acid results in decreased cell growth], in Cerebellum, Neurons, Cells, Cultured (PMID 30144469)
- Dizocilpine Maleate inhibits the reaction [perfluorooctane sulfonic acid results in decreased cell growth], in Cerebellum, Neurons, Cells, Cultured (PMID 30144469)
- Egtazic Acid affects the reaction [perfluorooctane sulfonic acid results in decreased cell growth], in Cerebellum, Neurons, Cells, Cultured (PMID 30144469)
- Memantine inhibits the reaction [perfluorooctane sulfonic acid results in decreased cell growth], in Cerebellum, Neurons, Cells, Cultured (PMID 30144469)
- perfluorooctane sulfonic acid results in decreased cell growth, in Cerebellum, Neurons, Cells, Cultured (PMID 30144469)
- perfluorooctane sulfonic acid results in decreased cell growth, in PC12 Cells (PMID 30144469)
- Amiodarone inhibits the reaction [perfluorooctane sulfonic acid results in increased cell population proliferation], in Pituitary Gland, Cell Line, Tumor (PMID 24819616)
- perfluorooctane sulfonic acid inhibits the reaction [Triiodothyronine results in increased cell population proliferation], in Pituitary Gland, Cell Line (PMID 23539207)
- perfluorooctane sulfonic acid results in decreased cell population proliferation, in Pituitary Gland, Cell Line (PMID 23539207)
- perfluorooctane sulfonic acid results in decreased cell population proliferation, in Hippocampus, Neurons, Cells, Cultured (PMID 27825932)
- perfluorooctane sulfonic acid results in decreased cell population proliferation, in Cerebral Cortex, Astrocytes, Cells, Cultured (PMID 27825932)
- perfluorooctane sulfonic acid results in increased cell population proliferation, in Pituitary Gland, Cell Line, Tumor (PMID 24819616)
- 7-methyl-5-(1-((3-(trifluoromethyl)phenyl)acetyl)-2,3-dihydro-1H-indol-5-yl)-7H-pyrrolo(2,3-d)pyrimidin-4-amine inhibits the reaction [perfluorooctane sulfonic acid results in decreased cellular metabolic process], in Lung, Epithelial Cells, Cell Line, Transformed (PMID 37955688)
- benzoylcarbonyl-aspartyl-glutamyl-valyl-aspartyl-fluoromethyl ketone inhibits the reaction [perfluorooctane sulfonic acid results in decreased cellular metabolic process], in Lung, Epithelial Cells, Cell Line, Transformed (PMID 37955688)
- GSDME protein affects the reaction [perfluorooctane sulfonic acid results in decreased cellular metabolic process], in Lung, Epithelial Cells, Cell Line, Transformed (PMID 37955688)
- perfluorooctane sulfonic acid results in decreased cellular metabolic process, in PC12 Cells (PMID 33309997)
- perfluorooctane sulfonic acid results in decreased cellular metabolic process, in Lung, Epithelial Cells, Cell Line, Transformed (PMID 37955688)
- [Dietary Fats co-treated with perfluorooctane sulfonic acid] affects cholesterol metabolic process, in Liver (PMID 34464680)
- [[Dietary Fats co-treated with perfluorooctane sulfonic acid] affects cholesterol metabolic process] which results in increased abundance of Cholesterol, in Liver (PMID 34464680)
- perfluorooctane sulfonic acid affects cholesterol metabolic process, in Serum (PMID 39894534)
- [perfluorooctane sulfonic acid affects cholesterol metabolic process] which results in decreased abundance of Cholesterol, in Serum (PMID 39894534)
- [perfluorooctane sulfonic acid affects cholesterol metabolic process] which results in decreased abundance of Cholesterol, HDL, in Serum (PMID 39894534)
- [perfluorooctane sulfonic acid affects cholesterol metabolic process] which results in decreased abundance of Cholesterol, LDL, in Serum (PMID 39894534)
- [perfluorooctane sulfonic acid results in increased detection of oxidative stress] which results in increased abundance of Malondialdehyde, in Liver (PMID 39894534)
- perfluorooctane sulfonic acid results in increased D-serine transport, in Astrocytes (PMID 31004706)
- perfluorooctane sulfonic acid results in decreased evoked neurotransmitter secretion, in CA1 Region, Hippocampal (PMID 30508566)
- perfluorooctane sulfonic acid results in decreased gap junction channel activity, in Liver, Epithelial Cells, Cell Line (PMID 26023933)
- perfluorooctane sulfonic acid results in decreased glutathione biosynthetic process, in Hippocampus, Neurons, Cells, Cultured (PMID 27825932)
- perfluorooctane sulfonic acid affects glutathione metabolic process, in PC12 Cells (PMID 33309997)
- [perfluorooctane sulfonic acid affects glutathione metabolic process] which results in decreased abundance of Glutathione, in PC12 Cells (PMID 33309997)
- perfluorooctane sulfonic acid results in decreased glutathione peroxidase activity, in Serum (PMID 39894534)
- perfluorooctane sulfonic acid results in decreased L-alanine transport, in Cerebellar Cortex, Neurons, Cells, Cultured (PMID 33027616)
- [perfluorooctane sulfonic acid results in decreased L-alanine transport] which results in decreased secretion of Alanine, in Cerebellar Cortex, Neurons, Cells, Cultured (PMID 33027616)
- perfluorooctane sulfonic acid affects leukocyte migration involved in inflammatory response, in Lung (PMID 37955688)
- perfluorooctane sulfonic acid results in increased lipid catabolic process, in Hippocampus, Neurons, Cells, Cultured (PMID 27825932)
- perfluorooctane sulfonic acid results in increased lipid oxidation, in Serum (PMID 39894534)
- [perfluorooctane sulfonic acid results in increased lipid oxidation] which results in increased abundance of Malondialdehyde, in Serum (PMID 39894534)
- perfluorooctane sulfonic acid results in increased L-serine transport, in Cerebellar Cortex, Neurons, Cells, Cultured (PMID 33027616)
- [perfluorooctane sulfonic acid results in increased L-serine transport] which results in increased secretion of Serine, in Cerebellar Cortex, Neurons, Cells, Cultured (PMID 33027616)
- perfluorooctane sulfonic acid affects lung development, in Lung (PMID 37955688)
- perfluorooctane sulfonic acid results in increased mitochondrial depolarization, in Cell Line (PMID 35934180)
- perfluorooctane sulfonic acid results in decreased mitochondrion organization, in Liver, Mitochondria (PMID 39894534)
- [Benzo(a)pyrene co-treated with perfluorooctane sulfonic acid] results in increased negative regulation of estradiol secretion, in Brain, Cell Line, Tumor (PMID 39423996)
- perfluorooctane sulfonic acid results in increased negative regulation of estradiol secretion, in Blood, Plasma (PMID 37148813)
- [Benzo(a)pyrene co-treated with perfluorooctane sulfonic acid] results in increased negative regulation of estrone secretion, in Brain, Cell Line, Tumor (PMID 39423996)
- perfluorooctane sulfonic acid results in increased negative regulation of long-term synaptic potentiation, in CA1 Region, Hippocampal (PMID 30508566)
- perfluorooctane sulfonic acid results in increased negative regulation of multicellular organism growth, in Body Regions (PMID 34990082)
- [Benzo(a)pyrene co-treated with perfluorooctane sulfonic acid] results in increased negative regulation of progesterone biosynthetic process, in Brain, Cell Line, Tumor (PMID 39423996)
- perfluorooctane sulfonic acid results in increased negative regulation of prolactin secretion, in Blood, Plasma (PMID 37148813)
- perfluorooctane sulfonic acid results in increased negative regulation of short-term synaptic potentiation, in CA1 Region, Hippocampal (PMID 30508566)
- [Benzo(a)pyrene co-treated with perfluorooctane sulfonic acid] results in increased negative regulation of testosterone biosynthetic process, in Brain, Cell Line, Tumor (PMID 39423996)
- perfluorooctane sulfonic acid results in increased neurotransmitter receptor internalization, in Hippocampus (PMID 30508566)
- [perfluorooctane sulfonic acid results in increased neurotransmitter receptor internalization] which affects the localization of GRIA1 protein, in Hippocampus (PMID 30508566)
- [perfluorooctane sulfonic acid results in increased neurotransmitter receptor internalization] which affects the localization of GRIA2 protein, in Hippocampus (PMID 30508566)
- perfluorooctane sulfonic acid results in increased nitric-oxide synthase activity, in Serum (PMID 39894534)
- perfluorooctane sulfonic acid results in increased positive regulation of aldosterone secretion, in Blood, Plasma (PMID 37148813)
- [Benzo(a)pyrene co-treated with perfluorooctane sulfonic acid] results in increased positive regulation of apoptotic process, in Brain, Cell Line, Tumor (PMID 39423996)
- Gap 26 peptide inhibits the reaction [perfluorooctane sulfonic acid results in increased positive regulation of apoptotic process], in Cell Line (PMID 35934180)
- perfluorooctane sulfonic acid results in increased positive regulation of apoptotic process, in Hippocampus, Neurons, Cells, Cultured (PMID 30508566)
- Carnitine inhibits the reaction [perfluorooctane sulfonic acid results in increased positive regulation of cell migration], in Kidney Tubules, Epithelial Cells, Cell Line (PMID 28973641)
- Niacinamide inhibits the reaction [perfluorooctane sulfonic acid results in increased positive regulation of cell migration], in Kidney Tubules, Epithelial Cells, Cell Line (PMID 28973641)
- perfluorooctane sulfonic acid results in increased positive regulation of cell migration, in Kidney Tubules, Epithelial Cells, Cell Line (PMID 28973641)
- Rosiglitazone inhibits the reaction [perfluorooctane sulfonic acid results in increased positive regulation of cell migration], in Kidney Tubules, Epithelial Cells, Cell Line (PMID 28973641)
- ethyl 6-(N-(2-chloro-4-fluorophenyl)sulfamoyl)cyclohex-1-ene-1-carboxylate inhibits the reaction [[perfluorooctane sulfonic acid results in increased secretion of Biological Factors] which results in increased positive regulation of cell population proliferation], in Hepatic Stellate Cells, Cell Line, Transformed (PMID 34990082)
- Glycyrrhizic Acid inhibits the reaction [[perfluorooctane sulfonic acid results in increased secretion of Biological Factors] which results in increased positive regulation of cell population proliferation], in Hepatic Stellate Cells, Cell Line, Transformed (PMID 34990082)
- [perfluorooctane sulfonic acid results in increased secretion of Biological Factors] which results in increased positive regulation of cell population proliferation, in Hepatic Stellate Cells, Cell Line, Transformed (PMID 34990082)
- perfluorooctane sulfonic acid results in increased positive regulation of corticosterone secretion, in Blood, Plasma (PMID 37148813)
- 2,3-dioxo-6-nitro-7-sulfamoylbenzo(f)quinoxaline inhibits the reaction [perfluorooctane sulfonic acid results in increased positive regulation of cytosolic calcium ion concentration], in Hippocampus, Neurons, Cells, Cultured (PMID 30508566)
- perfluorooctane sulfonic acid results in increased positive regulation of cytosolic calcium ion concentration, in Hippocampus, Neurons, Cells, Cultured (PMID 30508566)
- perfluorooctane sulfonic acid results in increased positive regulation of cytosolic calcium ion concentration, in Astrocytes, Cells, Cultured (PMID 31004706)
- perfluorooctane sulfonic acid results in increased positive regulation of cytosolic calcium ion concentration, in Liver, Cell Line (PMID 34990082)
- Carnitine inhibits the reaction [[[perfluorooctane sulfonic acid results in increased activity of SIRT1 protein] which results in decreased acetylation of and results in decreased activity of PPARG protein] which results in increased positive regulation of epithelial to mesenchymal transition], in Kidney Tubules, Epithelial Cells, Cell Line (PMID 28973641)
- Carnitine inhibits the reaction [perfluorooctane sulfonic acid results in increased positive regulation of epithelial to mesenchymal transition], in Kidney Tubules, Epithelial Cells, Cell Line (PMID 28973641)
- Niacinamide inhibits the reaction [perfluorooctane sulfonic acid results in increased positive regulation of epithelial to mesenchymal transition], in Kidney Tubules, Epithelial Cells, Cell Line (PMID 28973641)
- [[perfluorooctane sulfonic acid results in increased activity of SIRT1 protein] which results in decreased acetylation of and results in decreased activity of PPARG protein] which results in increased positive regulation of epithelial to mesenchymal transition, in Kidney Tubules, Epithelial Cells, Cell Line (PMID 28973641)
- perfluorooctane sulfonic acid results in increased positive regulation of epithelial to mesenchymal transition, in Kidney Tubules, Epithelial Cells, Cell Line (PMID 28973641)
- Rosiglitazone inhibits the reaction [perfluorooctane sulfonic acid results in increased positive regulation of epithelial to mesenchymal transition], in Kidney Tubules, Epithelial Cells, Cell Line (PMID 28973641)
- perfluorooctane sulfonic acid promotes the reaction [Carbon Tetrachloride results in increased positive regulation of hepatic stellate cell activation], in Liver, Hepatic Stellate Cells (PMID 34990082)
- perfluorooctane sulfonic acid inhibits the reaction [[SLC5A5 protein results in increased positive regulation of iodide transport] which results in increased uptake of Iodides], in Thyroid Gland, Thyroid Epithelial Cells, Cell Line (PMID 32065294)
- perfluorooctane sulfonic acid results in increased positive regulation of luteinizing hormone secretion, in Blood, Plasma (PMID 37148813)
- 3-(2-carboxypiperazin-4-yl)propyl-1-phosphonic acid inhibits the reaction [perfluorooctane sulfonic acid promotes the reaction [[Glutamic Acid co-treated with Glycine] results in increased positive regulation of neuron death]], in Cerebellar Cortex, Neurons, Cells, Cultured (PMID 33027616)
- perfluorooctane sulfonic acid promotes the reaction [[Glutamic Acid co-treated with Glycine] results in increased positive regulation of neuron death], in Cerebellar Cortex, Neurons, Cells, Cultured (PMID 33027616)
- perfluorooctane sulfonic acid results in increased positive regulation of progesterone secretion, in Blood, Plasma (PMID 37148813)
- perfluorooctane sulfonic acid promotes the reaction [Carbon Tetrachloride results in increased positive regulation of protein export from nucleus], in Liver, Hepatocytes (PMID 34990082)
- perfluorooctane sulfonic acid promotes the reaction [[Carbon Tetrachloride results in increased positive regulation of protein export from nucleus] which affects the localization of HMGB1 protein], in Liver, Hepatocytes (PMID 34990082)
- perfluorooctane sulfonic acid results in increased positive regulation of protein export from nucleus, in Liver, Hepatocytes (PMID 34990082)
- perfluorooctane sulfonic acid results in increased positive regulation of protein export from nucleus, in Liver, Cell Line (PMID 34990082)
- [perfluorooctane sulfonic acid results in increased positive regulation of protein export from nucleus] which affects the localization of HMGB1 protein, in Liver, Hepatocytes (PMID 34990082)
- [perfluorooctane sulfonic acid results in increased positive regulation of protein export from nucleus] which affects the localization of HMGB1 protein, in Liver, Cell Line (PMID 34990082)
- [Benzo(a)pyrene co-treated with perfluorooctane sulfonic acid] results in increased positive regulation of reactive oxygen species biosynthetic process, in Brain, Cell Line, Tumor (PMID 39423996)
- perfluorooctane sulfonic acid results in increased positive regulation of reactive oxygen species biosynthetic process, in Cell Line (PMID 35934180)
- perfluorooctane sulfonic acid results in increased positive regulation of secretion by cell, in Astrocytes (PMID 31004706)
- [perfluorooctane sulfonic acid results in increased positive regulation of secretion by cell] which results in increased secretion of Biological Factors, in Astrocytes (PMID 31004706)
- [perfluorooctane sulfonic acid results in increased positive regulation of secretion by cell] which results in increased secretion of Excitatory Amino Acid Agonists, in Astrocytes (PMID 31004706)
- [perfluorooctane sulfonic acid results in increased secretion of Biological Factors] which results in increased positive regulation of SMAD protein signal transduction, in Hepatic Stellate Cells, Cell Line, Transformed (PMID 34990082)
- perfluorooctane sulfonic acid results in increased positive regulation of testosterone secretion, in Blood, Plasma (PMID 37148813)
- perfluorooctane sulfonic acid results in increased programmed cell death, in Lung, Epithelial Cells, Cell Line, Transformed (PMID 37955688)
- perfluorooctane sulfonic acid results in decreased protein localization to postsynaptic membrane, in Hippocampus (PMID 30508566)
- [perfluorooctane sulfonic acid results in decreased protein localization to postsynaptic membrane] which affects the localization of GRIA1 protein, in Hippocampus (PMID 30508566)
- [perfluorooctane sulfonic acid results in decreased protein localization to postsynaptic membrane] which affects the localization of GRIA1 protein modified form, in Hippocampus (PMID 30508566)
- [perfluorooctane sulfonic acid results in decreased protein localization to postsynaptic membrane] which affects the localization of GRIA2 protein, in Hippocampus (PMID 30508566)
- [perfluorooctane sulfonic acid results in decreased protein localization to postsynaptic membrane] which affects the localization of GRIA2 protein modified form, in Hippocampus (PMID 30508566)
- perfluorooctane sulfonic acid results in increased reactive oxygen species biosynthetic process, in Hippocampus, Neurons, Cells, Cultured (PMID 27825932)
- perfluorooctane sulfonic acid results in increased reactive oxygen species metabolic process, in Liver (PMID 39894534)
- [perfluorooctane sulfonic acid results in increased reactive oxygen species metabolic process] which results in increased abundance of Reactive Oxygen Species, in Liver (PMID 39894534)
- AKT activator SC79 inhibits the reaction [perfluorooctane sulfonic acid affects regulation of actin filament organization], in Sertoli Cells, Actin Cytoskeleton (PMID 28439067)
- perfluorooctane sulfonic acid affects regulation of actin filament organization, in Sertoli Cells, Actin Cytoskeleton (PMID 28439067)
- perfluorooctane sulfonic acid affects regulation of blood pressure, in Tail (PMID 24218149)
- perfluorooctane sulfonic acid affects regulation of hormone metabolic process, in Placenta (PMID 37148813)
- perfluorooctane sulfonic acid affects regulation of steroid biosynthetic process, in Placenta (PMID 37148813)
- perfluorooctane sulfonic acid results in increased response to tetrachloromethane, in Liver (PMID 34990082)
- perfluorooctane sulfonic acid results in decreased superoxide dismutase activity, in Hippocampus, Neurons, Cells, Cultured (PMID 27825932)
- perfluorooctane sulfonic acid results in decreased superoxide dismutase activity, in Serum (PMID 39894534)
- perfluorooctane sulfonic acid results in increased superoxide dismutase activity, in Adrenal Glands (PMID 24440345)
- perfluorooctane sulfonic acid affects triglyceride metabolic process, in Serum (PMID 39894534)
- [perfluorooctane sulfonic acid affects triglyceride metabolic process] which results in decreased abundance of Triglycerides, in Serum (PMID 39894534)
- perfluorooctane sulfonic acid inhibits the reaction [Acetylcholine inhibits the reaction [Phenylephrine results in increased vasoconstriction]], in Mesenteric Arteries (PMID 32980420)
- perfluorooctane sulfonic acid inhibits the reaction [Nitroprusside inhibits the reaction [Phenylephrine results in increased vasoconstriction]], in Mesenteric Arteries (PMID 32980420)
